Reaction: 5,6,7,8-tetrahydromethanopterin (MNXM1103753) + a [methyl-Co(III) corrinoid Fe-S protein] (MNXM8875) = 5-methyl-5,6,7,8-tetrahydromethanopterin (MNXM1103787) + a [Co(I) corrinoid Fe-S protein] (MNXM147400) + H(+) (MNXM1)
Mass and charge balanced.
Compounds:
- 5,6,7,8-tetrahydromethanopterin (MNXM1103753; chebi:58103), C30H42N6O16P, charge -3, SMILES C[C@@H]1NC2=C(N[C@H]1[C@@H](C)NC1=CC=C(C[C@H](O)[C@H](O)[C@H](O)CO[C@H]3O[C@H](COP(=O)([O-])O[C@@H](CCC(=O)[O-])C(=O)[O-])[C@@H](O)[C@H]3O)C=C1)C(=O)NC(N)=N2
- a [methyl-Co(III) corrinoid Fe-S protein] (MNXM8875; metacycM:Methylated-corrinoid-Fe-S-Proteins), C68H98CoN16O16P*2, charge 2, SMILES [*]N[C@@H](CC1=CNC=[NH+]1)C([*])=O.COC1=CC=C2C(=C1)[NH+]=CN2[C@H]1O[C@H](CO)[C@@H](OP(=O)([O-])O[C@H](C)CNC(=O)CC[C@@]2(C)C3=C(C)C4=[N+]5C(=CC6=[N+]7C(=C(C)C8=[N+]9[C@@](C)([C@@H]([C@@H]2CC(N)=O)N3[Co-2]579C)[C@@](C)(CC(N)=O)[C@@H]8CCC(N)=O)[C@@](C)(CC(N)=O)[C@@H]6CCC(N)=O)C(C)(C)[C@@H]4CCC(N)=O)[C@H]1O
- 5-methyl-5,6,7,8-tetrahydromethanopterin (MNXM1103787; chebi:58116), C31H44N6O16P, charge -3, SMILES C[C@@H]1NC2=C(C(=O)NC(N)=N2)N(C)[C@H]1[C@@H](C)NC1=CC=C(C[C@H](O)[C@H](O)[C@H](O)CO[C@H]2O[C@H](COP(=O)([O-])O[C@@H](CCC(=O)[O-])C(=O)[O-])[C@@H](O)[C@H]2O)C=C1
- a [Co(I) corrinoid Fe-S protein] (MNXM147400; metacycM:CoI-Corrinoid-Fe-S-proteins), C67H95CoN16O16P*2, charge 1, SMILES [*]N[C@@H](CC1=CNC=[NH+]1)C([*])=O.COC1=CC=C2C(=C1)[NH+]=CN2[C@H]1O[C@H](CO)[C@@H](OP(=O)([O-])O[C@H](C)CNC(=O)CC[C@@]2(C)C3=C(C)C4=[N+]5C(=CC6=[N+]7C(=C(C)C8=[N+]9[C@@](C)([C@@H]([C@@H]2CC(N)=O)N3[Co-3]579)[C@@](C)(CC(N)=O)[C@@H]8CCC(N)=O)[C@@](C)(CC(N)=O)[C@@H]6CCC(N)=O)C(C)(C)[C@@H]4CCC(N)=O)[C@H]1O
- H(+) (MNXM1; mnx:PROTON), H, charge 1, SMILES [H+]

The same reaction in each source database:
- MetaCyc: tetrahydromethanopterin + a [methyl-Co(III) corrinoid Fe-S protein] <= 5-methyltetrahydromethanopterin + a [Co(I) corrinoid Fe-S protein] + H+

Names: 5-methyltetrahydrosarcinapterin:corrinoid/iron-sulfur protein Co-methyltransferase
EC numbers: 2.1.1.245 (5-methyltetrahydrosarcinapterin:corrinoid/iron-sulfur protein Co-methyltransferase)
Source identifiers: MetaCyc RXN-17760
MetaNetX MNXR121147
